1-Hydroxy-2-aminoethylphosphonate (cpd03381) in ModelSEED biochemistry

formula C2H8NO4P, charge 0, mass 140.0; SMILES [NH3+]C[C@H](O)P(=O)([O-])O; InChIKey RTTXIBKRJFIBBG-UWTATZPHSA-N

Synonyms: (1R)-(2-amino-1-hydroxyethyl)phosphonate; (2-amino-1-hydroxyethyl)phosphonate; (R)-(2-amino-1-hydroxyethyl)phosphonate; hydrogen [(1R)-2-ammonio-1-hydroxyethyl]phosphonate

KEGG C05678; MetaCyc CPD-16526; ChEBI 141612

Formed in:
- Ciliatine => 1-Hydroxy-2-aminoethylphosphonate (rxn02963, EC 1.1.99.-)
- Lipophosphonoglycan <=> 1-Hydroxy-2-aminoethylphosphonate (rxn06814)
- O2 + 2-Oxoglutarate + Ciliatine => CO2 + Succinate + 1-Hydroxy-2-aminoethylphosphonate (rxn40458, EC 1.14.11.46)
Consumed in:
- O2 + 1-Hydroxy-2-aminoethylphosphonate => Phosphate + Glycine + 2 H+ (rxn40456, EC 1.13.11.78)